Text mining of the figure suggests these Homo sapiens genes: LPA, PAH, PC, TG

Caption: Brief overview of the canonical lipid synthesis pathway in seed crops. (A) Conversion of acetyl-CoA into saturated acyl-ACP (C16:0 and C18:0). (B) Further modification of acyl-ACP into acyl-CoA. (C) Assembly of acyl-CoA catalysed by multiple acyltransferases to form TG, the main lipid class of oat oil. Enzymes are represented in bold black font, while lipid classes are highlighted in gold font. Blue arrows indicate the de novo TG synthesis pathway. Green arrows highlight the conversion of LPC to PC, while brown arrow indicates conversion of PC to LPC. ACCase, acetyl-CoA carboxylase; ACP, acyl carrier protein; DG, diacylglycerol; DGAT, acyl-CoA:diacylglycerol acyltransferase; ENR, enoyl-CoA reductase; FAD, fatty acyl desaturase; GPAT, glycerol-3-phosphate acyltransferase; HAD, 3-hydroxyacyl-ACP dehydratase; KAR, 3-ketoacyl-ACP reductase; KAS, ketoacyl-ACP synthase; LACS, long-chain acyl-CoA synthetase; LPA, lysophosphatidic acid; LPAAT, lysophosphatidic acid acyltransferase; LPC, lysophosphatidylcholine; LPCT, lysophosphatidylcholine acyltransferase; MCMT, malonyl-CoA:ACP transacylase; PA, phosphatidic acid; PAH, phosphatidic acid phosphatase; PC, phosphatidylcholine; PDAT, phospholipid:diacylglycerol acyltransferase; PDCT, phosphatidylcholine:diacylglycerol cholinephosphotransferase; SAD, stearoyl-ACP desaturase; TG, triacylglycerol; TE, fatty acid thioesterase
Paper: Oil as a Hindrance to Oat (Avena sativa L.) Nutrient Fractionation: Leveraging Mass Spectrometry-Based Omics to Unravel Lipid Regulation for Functional Crop Improvement. Darren Lau, et al. Foods. 2026 Apr;15(7). PMC13073616, F2
Pathway figure: Brief overview of the canonical lipid synthesis pathway in seed crops
